Organism: Homo sapiens
Type: enzyme
EC: 3.1.3.16, 3.1.3.48
Location: Nucleus; Cytoplasm
General function: Involved in phosphatase activity
Specific function: This protein shows both activity toward tyrosine-protein phosphate as well as with serine/threonine-protein phosphate (By similarity).
Domains: Rhodanese (PF00581), DSPc (PF00782)

## Reactions
Protein tyrosine phosphate + Water = protein tyrosine + Phosphate (experimental data)
A phosphoprotein + Water = a protein + Phosphate (experimental data)

## Pathways
MAPK signaling pathway (map04010)

## Associated metabolites
Phosphate; Calcium; Water

## Gene Ontology
Cellular component: nucleus; cytoplasm
Function: catalytic activity; hydrolase activity; phosphoric ester hydrolase activity; phosphatase activity; phosphoprotein phosphatase activity; protein tyrosine phosphatase activity; protein tyrosine/serine/threonine phosphatase activity; map kinase tyrosine/serine/threonine phosphatase activity; hydrolase activity, acting on ester bonds
Molecular function: MAP kinase tyrosine/serine/threonine phosphatase activity; protein tyrosine phosphatase activity
Process: protein amino acid dephosphorylation; dephosphorylation; phosphate metabolic process; phosphorus metabolic process; cellular metabolic process; metabolic process

## References
PMID 15489334, PMID 7561881

Protein: Dual specificity protein phosphatase 8 (gene DUSP8, UniProt Q13202, HMDBP08915, locus 11p15.5); also called Dual specificity protein phosphatase hVH-5